Pathway figure: The impact of nitric oxide on salicylic acid, jasmonate (and ethylene signaling cascades
Paper: Integrating nitric oxide into salicylic acid and jasmonic acid/ ethylene plant defense pathways. Luis A. J. Mur, et al. Front Plant Sci. 2013;4:215. PMC3694216, F1
Possible Homo sapiens genes, matched automatically to the figure's text: NPR1

Caption: The impact of nitric oxide on salicylic acid, jasmonate (and ethylene signaling cascades. Schematic versions of salicylic acid (SA), jasmonate (JA), and ethylene (ET) signaling cascade. Biosynthetic enzymes are represented as gray ovals and signaling components are gray rectangles. Abbreviations in the jasmonate biosynthetic pathway are as follows: LOX, lipoxygenase; AOC, allene oxide cyclase; OPR, oxo-phytodienoate reductase; for the ethylene biosynthetic pathway: ACS, 1-aminocyclopropane-1-carboxylic acid synthase; ACO, 1-aminocyclopropane-1-carboxylic acid oxidase. Genes and their regulatory promoters are represented as open boxes. For details of signaling cascades, see main text. The known NO-regulated steps are indicated: green arrows indicating that NO has a promontory effects via induction of gene transcription; S-nitrosylative steps are indicated via a solid black bar and whether this promotes (green arrows) or inhibit a signaling (red bar) step. Note that for and ACO and ACS4, the effect of S-nitrosylation has yet to be determined.
